CER1
Organism: Homo sapiens
Protein name: Cerberus

Ligands in cell-cell communication lists:
WNT1 (Proto-oncogene Wnt-1): listed by CellPhoneDB v5; Signaling by WNT inhibition; ligand-ligand; inhibitory; PMID 10067895
WNT11 (Protein Wnt-11): listed by CellPhoneDB v5; Signaling by WNT inhibition; ligand-ligand; inhibitory; PMID 10067895
WNT16 (Protein Wnt-16): listed by CellPhoneDB v5; Signaling by WNT inhibition; ligand-ligand; inhibitory; PMID 10067895
WNT2 (Protein Wnt-2): listed by CellPhoneDB v5; Signaling by WNT inhibition; ligand-ligand; inhibitory; PMID 10067895
WNT2B (Protein Wnt-2b): listed by CellPhoneDB v5; Signaling by WNT inhibition; ligand-ligand; inhibitory; PMID 10067895
WNT3 (Proto-oncogene Wnt-3): listed by CellPhoneDB v5; Signaling by WNT inhibition; ligand-ligand; inhibitory; PMID 10067895
WNT3A (Protein Wnt-3a): listed by CellPhoneDB v5; Signaling by WNT inhibition; ligand-ligand; inhibitory; PMID 10067895
WNT4 (Protein Wnt-4): listed by CellPhoneDB v5; Signaling by WNT inhibition; ligand-ligand; inhibitory; PMID 10067895
WNT5A (Protein Wnt-5a): listed by CellPhoneDB v5; Signaling by WNT inhibition; ligand-ligand; inhibitory; PMID 10067895
WNT5B (Protein Wnt-5b): listed by CellPhoneDB v5; Signaling by WNT inhibition; ligand-ligand; inhibitory; PMID 10067895
WNT6 (Protein Wnt-6): listed by CellPhoneDB v5; Signaling by WNT inhibition; ligand-ligand; inhibitory; PMID 10067895
WNT7A (Protein Wnt-7a): listed by CellPhoneDB v5; Signaling by WNT inhibition; ligand-ligand; inhibitory; PMID 10067895
WNT7B (Protein Wnt-7b): listed by CellPhoneDB v5; Signaling by WNT inhibition; ligand-ligand; inhibitory; PMID 10067895
WNT8A (Protein Wnt-8a): listed by CellPhoneDB v5; Signaling by WNT inhibition; ligand-ligand; inhibitory; PMID 10067895
WNT8B (Protein Wnt-8b): listed by CellPhoneDB v5; Signaling by WNT inhibition; ligand-ligand; inhibitory; PMID 10067895
WNT9A (Protein Wnt-9a): listed by CellPhoneDB v5; Signaling by WNT inhibition; ligand-ligand; inhibitory; PMID 10067895
WNT9B (Protein Wnt-9b): listed by CellPhoneDB v5; Signaling by WNT inhibition; ligand-ligand; inhibitory; PMID 10067895